Thioctic Acid
Homo sapiens, Comparative Toxicogenomics Database, MeSH D008063

Thioctic Acid results in increased expression of mRNA:
- CAT, GPX1, GPX3, GPX5, GSR, NFE2L2 (PMID 23649336)
- GCLC, GCLM (PMID 16249512)
- HMOX1 (PMID 19033392)
- NQO1 (PMID 17940886)

Thioctic Acid results in increased expression of protein:
- CD86, KEAP1 (PMID 19033392)
- HMOX1, NQO1 (PMID 30758914)
- GCLM (PMID 26365678)
- NFE2L2 (PMID 31319135)
- PPARGC1A (PMID 20414966)
- SUMO1 (PMID 24975507)

Thioctic Acid results in increased activity of protein:
- CASP9 (PMID 16990509)
- NQO1 (PMID 17940886)

Thioctic Acid affects the localization of protein:
- NFE2L2 (PMID 30758914)

Thioctic Acid results in decreased activity of protein:
- POR (PMID 16391466)

Interactions in context:
- ALB protein results in increased uptake of [Thioctic Acid binds to Gold] (PMID 28433809)
- Thioctic Acid inhibits the reaction [Arsenic Trioxide results in increased localization of BAX protein] (PMID 15735709)
- Thioctic Acid inhibits the reaction [Zinc Oxide analog results in increased expression of BAX protein] (PMID 27544635)
- BCL2 protein results in decreased susceptibility to Thioctic Acid (PMID 16990509)
- Thioctic Acid inhibits the reaction [Zinc deficiency results in decreased expression of BCL2 protein] (PMID 21600978)
- Thioctic Acid inhibits the reaction [Zinc Oxide analog results in decreased expression of BCL2 protein] (PMID 27544635)
- Thioctic Acid results in increased degradation of and results in decreased expression of BCL2 protein (PMID 16990509)
- Thioctic Acid inhibits the reaction [Zinc Oxide analog results in increased activity of CASP3 protein] (PMID 27544635)
- Thioctic Acid inhibits the reaction [Zinc Oxide analog results in increased activity of CASP8 protein] (PMID 27544635)
- Thioctic Acid inhibits the reaction [Zinc Oxide analog results in increased activity of CASP9 protein] (PMID 27544635)
- [Paraquat co-treated with Thioctic Acid] results in increased expression of CAT mRNA (PMID 23649336)
- Thioctic Acid inhibits the reaction [Zinc deficiency results in decreased expression of CCND1 protein] (PMID 21600978)
- Thioctic Acid inhibits the reaction [Arsenic Trioxide inhibits the reaction [Tetradecanoylphorbol Acetate results in increased expression of CD36 mRNA]] (PMID 21315065)
- Thioctic Acid inhibits the reaction [Cadmium Chloride inhibits the reaction [CNTF results in increased phosphorylation of STAT1 protein]] (PMID 19635391)
- Thioctic Acid inhibits the reaction [Cadmium Chloride inhibits the reaction [CNTF results in increased phosphorylation of STAT3 protein]] (PMID 19635391)
- Thioctic Acid inhibits the reaction [Cadmium Chloride results in decreased activity of CNTF protein] (PMID 19635391)
- Thioctic Acid inhibits the reaction [Mercuric Chloride inhibits the reaction [CNTF results in increased phosphorylation of STAT1 protein]] (PMID 19635391)
- Thioctic Acid inhibits the reaction [Mercuric Chloride inhibits the reaction [CNTF results in increased phosphorylation of STAT3 protein]] (PMID 19635391)
- Thioctic Acid inhibits the reaction [Mercuric Chloride results in decreased activity of CNTF protein] (PMID 19635391)
- Thioctic Acid inhibits the reaction [Rotenone inhibits the reaction [CNTF results in increased phosphorylation of STAT1 protein]] (PMID 19635391)
- Thioctic Acid inhibits the reaction [Rotenone inhibits the reaction [CNTF results in increased phosphorylation of STAT3 protein]] (PMID 19635391)
- Thioctic Acid inhibits the reaction [Rotenone results in decreased activity of CNTF protein] (PMID 19635391)
- Thioctic Acid inhibits the reaction [[Air Pollutants results in increased abundance of Particulate Matter] which results in increased expression of CXCL8 mRNA] (PMID 30758914)
- Thioctic Acid inhibits the reaction [[NADP co-treated with CYP1A2 protein co-treated with CYP2C8 protein co-treated with CYP2C9 protein co-treated with CYP2C19 protein co-treated with CYP2D6 protein co-treated with CYP3A4 protein co-treated with POR protein] results in increased metabolism of 1-(3-(4-phenoxyphenoxy)-2-oxopropyl)indole-5-carboxylic acid] (PMID 24120545)
- Thioctic Acid inhibits the reaction [Haloperidol results in increased expression of DRD2 mRNA] (PMID 20730801)
- Thioctic Acid inhibits the reaction [Haloperidol results in increased expression of DRD2 protein] (PMID 20730801)
- Thioctic Acid inhibits the reaction [Zinc Oxide analog results in increased expression of FAS protein] (PMID 27544635)
- Thioctic Acid promotes the reaction [Cadmium Chloride results in increased expression of GCLC mRNA] (PMID 26365678)
- Thioctic Acid results in increased expression of and results in increased activity of GCLC protein (PMID 26365678)
- Thioctic Acid promotes the reaction [Cadmium Chloride results in increased expression of GCLM mRNA] (PMID 26365678)
- Thioctic Acid promotes the reaction [Cadmium Chloride results in increased expression of GCLM protein] (PMID 26365678)
- [Paraquat co-treated with Thioctic Acid] results in increased expression of GPX3 mRNA (PMID 23649336)
- Thioctic Acid inhibits the reaction [cyanoginosin LR results in decreased activity of GSR protein] (PMID 32061150)
- [Thioctic Acid binds to Gold] which results in increased expression of HAVCR1 protein (PMID 28433809)
- [Paraquat co-treated with Thioctic Acid] results in increased expression of HMOX1 mRNA (PMID 23649336)
- [Paraquat co-treated with Thioctic Acid] results in increased expression of HMOX1 protein (PMID 23649336)
- Thioctic Acid inhibits the reaction [Arsenic Trioxide results in increased expression of HMOX1 mRNA] (PMID 21315065)
- Thioctic Acid inhibits the reaction [Arsenic Trioxide results in increased expression of HMOX1 protein] (PMID 21315065)
- Thioctic Acid inhibits the reaction [Polychlorinated Biphenyls analog results in increased expression of HMOX1 protein] (PMID 24361488)
- Thioctic Acid promotes the reaction [[Air Pollutants results in increased abundance of Particulate Matter] which results in increased expression of HMOX1 mRNA] (PMID 30758914)
- Thioctic Acid promotes the reaction [[Air Pollutants results in increased abundance of Particulate Matter] which results in increased expression of HMOX1 protein] (PMID 30758914)
- Thioctic Acid inhibits the reaction [IL1B protein results in increased expression of MMP13 mRNA] (PMID 24975507)
- Thioctic Acid inhibits the reaction [IL1B protein results in increased expression of MMP13 protein] (PMID 24975507)
- Thioctic Acid inhibits the reaction [IL1B protein results in increased expression of MMP3 mRNA] (PMID 24975507)
- Thioctic Acid inhibits the reaction [IL1B protein results in increased expression of MMP3 protein] (PMID 24975507)
- [Thioctic Acid binds to Gold] which results in increased expression of IL6 protein (PMID 28433809)
- Thioctic Acid inhibits the reaction [Glucose results in increased expression of INS protein] (PMID 16505238)
- Thioctic Acid results in increased sumoylation of and results in decreased activity of IRF1 protein (PMID 24975507)
- Thioctic Acid inhibits the reaction [Arsenic Trioxide inhibits the reaction [Tetradecanoylphorbol Acetate results in increased expression of MSR1 mRNA]] (PMID 21315065)
- Thioctic Acid inhibits the reaction [Zinc deficiency results in decreased expression of MYC protein] (PMID 21600978)
- NFE2L2 protein affects the reaction [Thioctic Acid results in increased expression of NQO1 mRNA] (PMID 31319135)
- NFE2L2 protein affects the reaction [Thioctic Acid results in increased expression of NQO1 protein] (PMID 31319135)
- [Paraquat co-treated with Thioctic Acid] results in increased expression of and affects the localization of NFE2L2 protein (PMID 23649336)
- Thioctic Acid inhibits the reaction [Acrolein results in decreased expression of NFE2L2 protein] (PMID 17197552, 18258206)
- Thioctic Acid inhibits the reaction [Polychlorinated Biphenyls analog results in increased expression of NFE2L2 protein] (PMID 24361488)
- Thioctic Acid promotes the reaction [[Air Pollutants results in increased abundance of Particulate Matter] which affects the localization of NFE2L2 protein] (PMID 30758914)
- Thioctic Acid promotes the reaction [[Air Pollutants results in increased abundance of Particulate Matter] which results in increased expression of NFE2L2 mRNA] (PMID 30758914)
- Thioctic Acid promotes the reaction [Hydrogen Peroxide results in increased expression of NFE2L2 protein] (PMID 36880193)
- Thioctic Acid promotes the reaction [Paraquat results in increased expression of NFE2L2 mRNA] (PMID 23649336)
- Thioctic Acid results in increased expression of and affects the localization of NFE2L2 protein (PMID 23649336)
- Thioctic Acid inhibits the reaction [Zinc deficiency affects the localization of NFKB1 protein] (PMID 21600978)
- [Paraquat co-treated with Thioctic Acid] results in increased expression of NQO1 mRNA (PMID 23649336)
- [Paraquat co-treated with Thioctic Acid] results in increased expression of NQO1 protein (PMID 23649336)
- Thioctic Acid promotes the reaction [[Air Pollutants results in increased abundance of Particulate Matter] which results in increased expression of NQO1 mRNA] (PMID 30758914)
- Thioctic Acid promotes the reaction [[Air Pollutants results in increased abundance of Particulate Matter] which results in increased expression of NQO1 protein] (PMID 30758914)
- [Acetylcarnitine co-treated with Thioctic Acid] results in increased expression of PPARGC1A protein (PMID 20414966)
- SLC5A6 results in increased transport of Thioctic Acid (PMID 10329687)
- Sodium affects the reaction [SLC5A6 results in increased transport of Thioctic Acid] (PMID 10329687)
- [Acetylcarnitine co-treated with Thioctic Acid] inhibits the reaction [Rotenone results in increased expression of SNCA protein] (PMID 20414966)
- Thioctic Acid inhibits the reaction [Rotenone results in increased expression of SNCA protein] (PMID 20414966)
- Thioctic Acid affects the reaction [Zinc deficiency affects the phosphorylation of STAT1 protein] (PMID 28086195)
- Thioctic Acid inhibits the reaction [Zinc deficiency affects the localization of STAT1 protein] (PMID 28086195)
- Thioctic Acid inhibits the reaction [Zinc deficiency affects the localization of STAT3 protein] (PMID 28086195)
- TXNRD1 protein results in increased reduction of Thioctic Acid (PMID 21172426)

Effects on cell and tissue processes:
- Thioctic Acid inhibits the reaction [Smoke analog affects actin cytoskeleton organization], in Endothelial Cells, Cell Line (PMID 25758670)
- Thioctic Acid inhibits the reaction [Hydrogen Peroxide results in increased apoptotic process], in Hep G2 Cells (PMID 36880193)
- Thioctic Acid inhibits the reaction [Zinc Oxide analog results in increased apoptotic process], in Aorta, Endothelial Cells, Cell Line (PMID 27544635)
- Thioctic Acid promotes the reaction [Calcium results in increased cell-cell junction assembly], in Caco-2 Cells (PMID 28349254)
- NFE2L2 protein affects the reaction [Thioctic Acid inhibits the reaction [Paraquat results in increased cell death]], in Bronchi, Cell Line, Transformed (PMID 23649336)
- Thioctic Acid inhibits the reaction [cyanoginosin LR results in increased cell death], in Brain, Astrocytes, Cells, Cultured (PMID 27796937)
- Thioctic Acid inhibits the reaction [[cyanoginosin LR results in increased lactate dehydrogenase activity] which results in increased cell death], in Brain, Astrocytes, Cells, Cultured, Extracellular Space (PMID 27796937)
- Thioctic Acid inhibits the reaction [Paraquat results in increased cell death], in Bronchi, Cell Line, Transformed (PMID 23649336)
- Thioctic Acid inhibits the reaction [2-(4-aminophenyl)-1,3,2-dithiarsinane analog results in decreased cell growth], in HL-60 Cells (PMID 29150332)
- Thioctic Acid inhibits the reaction [cyanoginosin LR affects cellular calcium ion homeostasis], in Brain, Astrocytes, Cells, Cultured, Intracellular Space (PMID 27796937)
- NFE2L2 protein affects the reaction [Thioctic Acid inhibits the reaction [cyanoginosin LR results in decreased cellular metabolic process]], in Hep G2 Cells (PMID 32061150)
- NFE2L2 protein affects the reaction [Thioctic Acid inhibits the reaction [cyanoginosin LR results in decreased cellular metabolic process]], in Liver, Cell Line, Tumor (PMID 32061150)
- Thioctic Acid affects the reaction [NFE2L2 protein affects the reaction [Vitamin K 3 results in decreased cellular metabolic process]], in Keratinocytes, Cell Line, Transformed (PMID 31319135)
- Thioctic Acid affects the reaction [NFE2L2 protein affects the reaction [Vitamin K 3 results in decreased cellular metabolic process]], in Foreskin, Cell Line, Transformed (PMID 31319135)
- Thioctic Acid inhibits the reaction [Acetaminophen results in decreased cellular metabolic process], in Liver, Cell Line (PMID 20465405)
- Thioctic Acid inhibits the reaction [[Air Pollutants results in increased abundance of Particulate Matter] which results in decreased cellular metabolic process], in Turbinates, Fibroblasts, Cells, Cultured (PMID 30758914)
- Thioctic Acid inhibits the reaction [cyanoginosin LR results in decreased cellular metabolic process], in Hep G2 Cells (PMID 32061150)
- Thioctic Acid inhibits the reaction [cyanoginosin LR results in decreased cellular metabolic process], in Liver, Cell Line, Tumor (PMID 32061150)
- Thioctic Acid inhibits the reaction [cyanoginosin LR results in decreased cellular metabolic process], in Brain, Astrocytes, Cells, Cultured (PMID 27796937)
- Thioctic Acid inhibits the reaction [Hydrogen Peroxide results in decreased cellular metabolic process], in Hep G2 Cells (PMID 36880193)
- Thioctic Acid inhibits the reaction [Vitamin K 3 results in decreased cellular metabolic process], in Keratinocytes, Cell Line, Transformed (PMID 31319135)
- Thioctic Acid inhibits the reaction [Vitamin K 3 results in decreased cellular metabolic process], in Foreskin, Cell Line, Transformed (PMID 31319135)
- Thioctic Acid inhibits the reaction [Cadmium Chloride results in increased glutathione catabolic process], in Hep G2 Cells (PMID 26365678)
- NFE2L2 protein affects the reaction [Thioctic Acid inhibits the reaction [[cyanoginosin LR affects glutathione metabolic process] which results in decreased abundance of Glutathione]], in Hep G2 Cells (PMID 32061150)
- NFE2L2 protein affects the reaction [Thioctic Acid inhibits the reaction [[cyanoginosin LR affects glutathione metabolic process] which results in decreased abundance of Glutathione]], in Liver, Cell Line, Tumor (PMID 32061150)
- Thioctic Acid affects glutathione metabolic process, in Hep G2 Cells (PMID 32061150)
- [Thioctic Acid affects glutathione metabolic process] which results in increased abundance of Glutathione, in Hep G2 Cells (PMID 32061150)
- Thioctic Acid inhibits the reaction [[cyanoginosin LR affects glutathione metabolic process] which results in decreased abundance of Glutathione], in Hep G2 Cells (PMID 32061150)
- Thioctic Acid inhibits the reaction [[cyanoginosin LR affects glutathione metabolic process] which results in decreased abundance of Glutathione], in Liver, Cell Line, Tumor (PMID 32061150)
- [Thioctic Acid affects regulation of cellular response to heat] which results in increased intestinal epithelial structure maintenance, in Caco-2 Cells (PMID 28349254)
- Thioctic Acid inhibits the reaction [cyanoginosin LR results in increased lactate dehydrogenase activity], in Brain, Astrocytes, Cells, Cultured, Extracellular Space (PMID 27796937)
- Thioctic Acid inhibits the reaction [Paraquat results in increased lactate dehydrogenase activity], in Bronchi, Cell Line, Transformed (PMID 23649336)
- Thioctic Acid inhibits the reaction [[[Air Pollutants results in increased abundance of Particulate Matter] which results in increased lipid catabolic process] which results in increased abundance of Malondialdehyde], in Turbinates, Fibroblasts, Cells, Cultured (PMID 30758914)
- Thioctic Acid inhibits the reaction [[cyanoginosin LR affects lipid catabolic process] which results in increased abundance of Malondialdehyde], in Hep G2 Cells (PMID 32061150)
- Thioctic Acid inhibits the reaction [[cyanoginosin LR affects lipid catabolic process] which results in increased abundance of Malondialdehyde], in Liver, Cell Line, Tumor (PMID 32061150)
- Thioctic Acid inhibits the reaction [Paraquat results in increased lipid catabolic process], in Bronchi, Cell Line, Transformed (PMID 23649336)
- Thioctic Acid inhibits the reaction [Cadmium Chloride results in increased negative regulation of cell growth], in Hep G2 Cells (PMID 26365678)
- [Thioctic Acid affects regulation of cellular response to heat] which results in decreased negative regulation of epithelium regeneration, in Caco-2 Cells (PMID 28349254)
- [Thioctic Acid affects regulation of cellular response to heat] which results in decreased negative regulation of protein import into nucleus, in Caco-2 Cells (PMID 28349254)
- [[Thioctic Acid affects regulation of cellular response to heat] which results in decreased negative regulation of protein import into nucleus] which affects the localization of NFE2L2 protein, in Caco-2 Cells (PMID 28349254)
- Thioctic Acid results in increased positive regulation of epithelium regeneration, in Caco-2 Cells (PMID 28349254)
- Thioctic Acid inhibits the reaction [Cadmium Chloride results in increased positive regulation of reactive oxygen species biosynthetic process], in Hep G2 Cells (PMID 26365678)
- Thioctic Acid promotes the reaction [[[Air Pollutants results in increased abundance of Particulate Matter] which results in increased protein import into nucleus] which results in increased import of NFE2L2 protein], in Turbinates, Fibroblasts, Cells, Cultured (PMID 30758914)
- Thioctic Acid results in increased protein import into nucleus, in Turbinates, Fibroblasts, Cells, Cultured (PMID 30758914)
- [Thioctic Acid results in increased protein import into nucleus] which results in increased import of NFE2L2 protein, in Turbinates, Fibroblasts, Cells, Cultured (PMID 30758914)
- brusatol inhibits the reaction [Thioctic Acid inhibits the reaction [[Air Pollutants results in increased abundance of Particulate Matter] which results in increased reactive oxygen species biosynthetic process]], in Turbinates, Fibroblasts, Cells, Cultured (PMID 30758914)
- NFE2L2 protein affects the reaction [[Vitamin K 3 co-treated with Thioctic Acid] results in increased reactive oxygen species biosynthetic process], in Keratinocytes, Cell Line, Transformed (PMID 31319135)
- NFE2L2 protein affects the reaction [[Vitamin K 3 co-treated with Thioctic Acid] results in increased reactive oxygen species biosynthetic process], in Foreskin, Cell Line, Transformed (PMID 31319135)
- Thioctic Acid inhibits the reaction [2-(4-aminophenyl)-1,3,2-dithiarsinane analog results in increased reactive oxygen species biosynthetic process], in HL-60 Cells (PMID 29150332)
- Thioctic Acid inhibits the reaction [[Air Pollutants results in increased abundance of Particulate Matter] which results in increased reactive oxygen species biosynthetic process], in Turbinates, Fibroblasts, Cells, Cultured (PMID 30758914)
- Thioctic Acid inhibits the reaction [Paraquat results in increased reactive oxygen species biosynthetic process], in Bronchi, Cell Line, Transformed (PMID 23649336)
- Thioctic Acid inhibits the reaction [Zinc Oxide analog results in increased reactive oxygen species biosynthetic process], in Aorta, Endothelial Cells, Cells, Cultured (PMID 27544635)
- [Vitamin K 3 co-treated with Thioctic Acid] results in increased reactive oxygen species biosynthetic process, in Keratinocytes, Cell Line, Transformed (PMID 31319135)
- [Vitamin K 3 co-treated with Thioctic Acid] results in increased reactive oxygen species biosynthetic process, in Foreskin, Cell Line, Transformed (PMID 31319135)
- Thioctic Acid inhibits the reaction [[cyanoginosin LR affects reactive oxygen species metabolic process] which results in increased abundance of Reactive Oxygen Species], in Hep G2 Cells (PMID 32061150)
- Thioctic Acid inhibits the reaction [[cyanoginosin LR affects reactive oxygen species metabolic process] which results in increased abundance of Reactive Oxygen Species], in Liver, Cell Line, Tumor (PMID 32061150)
- Thioctic Acid inhibits the reaction [[cyanoginosin LR affects reactive oxygen species metabolic process] which results in increased abundance of Reactive Oxygen Species], in Brain, Astrocytes, Cells, Cultured (PMID 27796937)
- [Thioctic Acid co-treated with Acetylcarnitine] results in increased regulation of blood pressure, in Cardiovascular System (PMID 17396066)
- Thioctic Acid inhibits the reaction [Smoke analog affects regulation of calcium ion transport], in Endothelial Cells, Cell Line (PMID 25758670)
- Thioctic Acid affects regulation of cellular response to heat, in Caco-2 Cells (PMID 28349254)
- [Thioctic Acid affects regulation of cellular response to heat] which results in decreased expression of PTGS2 mRNA, in Caco-2 Cells (PMID 28349254)
- [Thioctic Acid affects regulation of cellular response to heat] which results in decreased expression of TGFB1 mRNA, in Caco-2 Cells (PMID 28349254)
- [Thioctic Acid affects regulation of cellular response to heat] which results in increased expression of HSPA1L mRNA, in Caco-2 Cells (PMID 28349254)
- Thioctic Acid affects response to oxidative stress, in Blood (PMID 19231043)
- Thioctic Acid inhibits the reaction [Haloperidol results in increased response to oxidative stress], in Nervous System, Cell Line, Tumor (PMID 20730801)
- Thioctic Acid inhibits the reaction [cyanoginosin LR results in decreased superoxide dismutase activity], in Liver, Cell Line, Tumor (PMID 32061150)
- Thioctic Acid inhibits the reaction [cyanoginosin LR results in increased superoxide dismutase activity], in Hep G2 Cells (PMID 32061150)
- Thioctic Acid inhibits the reaction [Hydrogen Peroxide results in decreased superoxide dismutase activity], in Hep G2 Cells (PMID 36880193)
- Thioctic Acid results in increased superoxide dismutase activity, in Hep G2 Cells (PMID 32061150)
- Thioctic Acid results in increased superoxide dismutase activity, in Liver, Cell Line, Tumor (PMID 32061150)
- [Thioctic Acid co-treated with Acetylcarnitine] results in increased vasodilation, in Brachial Artery (PMID 17396066)
